thiosulfate dehydrogenase
KEGG ortholog K19713
Symbol: tsdA
EC: 1.8.2.2

Reactions catalysed:
  2 Thiosulfate + 2 Ferricytochrome c <=> Tetrathionate + 2 Ferrocytochrome c (R00029)

Pathways:
  Sulfur metabolism (map00920)
  Metabolic pathways (map01100)
  Microbial metabolism in diverse environments (map01120)
  Sulfur cycle (map01320)

Modules:
  Sulfur oxidation, tetrathionate intermediate (S4I) pathway, thiosulfate => sulfur + sulfate + thiosulfate (M00984)

Functional classification:
  Enzymes > 1. Oxidoreductases > 1.8  Acting on a sulfur group of donors > 1.8.2  With a cytochrome as acceptor > 1.8.2.2  thiosulfate dehydrogenase

Genes in model organisms:
  Pseudomonas aeruginosa PAO1: PA2481

Cross-references:
  COG: COG3258
  GO: 0050338

References:
  Denkmann K et al. Thiosulfate dehydrogenase: a widespread unusual acidophilic c-type cytochrome. Environ Microbiol 14:2673-88 (2012) PMID:22779704
